(4E,8E)-10-(4,6-dihydroxy-7-methyl-3-oxo-1,3-dihydro-2-benzofuran-5-yl)-4,8-dimethyldeca-4,8-dienoate + S-adenosyl-L-methionine = (4E,8E)-10-(4-hydroxy-6-methoxy-7-methyl-3-oxo-1,3-dihydro-2-benzofuran-5-yl)-4,8-dimethyldeca-4,8-dienoate + S-adenosyl-L-homocysteine + H(+)
Rhea reaction RHEA:66696

Left side:
- (4E,8E)-10-(4,6-dihydroxy-7-methyl-3-oxo-1,3-dihydro-2-benzofuran-5-yl)-4,8-dimethyldeca-4,8-dienoate: CHEBI:167389; formula C21H25O6, charge -1; SMILES C/C(=C\Cc1c(O)c(C)c2c(c1O)C(=O)OC2)CC/C=C(\C)CCC(=O)[O-]
- S-adenosyl-L-methionine [S-adenosyl-L-methionine zwitterion]: CHEBI:59789; formula C15H23N6O5S, charge 1; SMILES C[S+](CC[C@H]([NH3+])C(=O)[O-])C[C@H]1O[C@@H](n2cnc3c(N)ncnc32)[C@H](O)[C@@H]1O
Right side:
- (4E,8E)-10-(4-hydroxy-6-methoxy-7-methyl-3-oxo-1,3-dihydro-2-benzofuran-5-yl)-4,8-dimethyldeca-4,8-dienoate: CHEBI:167390; formula C22H27O6, charge -1; SMILES COc1c(C)c2c(c(O)c1C/C=C(\C)CC/C=C(\C)CCC(=O)[O-])C(=O)OC2
- S-adenosyl-L-homocysteine [S-adenosyl-L-homocysteine zwitterion]: CHEBI:57856; formula C14H20N6O5S, charge 0; SMILES Nc1ncnc2c1ncn2[C@@H]1O[C@H](CSCC[C@H]([NH3+])C(=O)[O-])[C@@H](O)[C@H]1O
- H(+) [hydron]: CHEBI:15378; formula H, charge 1; SMILES [H+]
Reaction SMILES (left to right): CC1=C(O)C(C/C=C(\C)CC/C=C(\C)CCC(=O)[O-])=C(O)C2=C1COC2=O.C[S+](CC[C@H]([NH3+])C(=O)[O-])C[C@H]1O[C@@H](N2C=NC3=C2N=CN=C3N)[C@H](O)[C@@H]1O>>COC1=C(C)C2=C(C(=O)OC2)C(O)=C1C/C=C(\C)CC/C=C(\C)CCC(=O)[O-].NC1=NC=NC2=C1N=CN2[C@@H]1O[C@H](CSCC[C@H]([NH3+])C(=O)[O-])[C@@H](O)[C@H]1O.[H+]
Status: approved, chemically balanced.
Comment: FDHMP-3C = CHEBI:167389 MFDHMP-3C = CHEBI:167390

Enzymes curated in Swiss-Prot (3 proteins, 2 organisms):
- Penicillium brevicompactum: mpaG', O-methyltransferase mpaG' (A0A0B5L781; physiological direction left-to-right; experimental; PMID:25630520, PMID:31209052, PMID:39150221); mpaG, O-methyltransferase mpaG (F1DBB3; physiological direction left-to-right; experimental; PMID:25630520)
- Penicillium roqueforti (strain FM164): mpaG, O-methyltransferase mpaG (W6R4H4; physiological direction left-to-right; by similarity)

Literature: PMID:39150221, PMID:31209052
